MNXR173073: sucrose:sucrose 1'-beta-D-fructosyltransferase

Reaction: 2 sucrose = alpha-D-glucose + 1(F)-beta-D-fructosylsucrose
Mass and charge balanced.
EC numbers: 2.4.1.99 (sucrose:sucrose fructosyltransferase)

The same reaction in each source database:
- ModelSEED rxn15004 (sucrose:sucrose 1'-beta-D-fructosyltransferase; R00015): 2 Sucrose = 1F-beta-D-Fructosylsucrose + alpha-D-Glucose
